Genistein (part 2 of 6)
Homo sapiens, Comparative Toxicogenomics Database, MeSH D019833

- [Calcitriol co-treated with Genistein] results in decreased expression of BCL2 mRNA (PMID 15955619)
- [Genistein co-treated with Arsenic Trioxide] results in decreased expression of BCL2 protein (PMID 21078540)
- [Genistein co-treated with TNFSF10 protein] results in decreased expression of BCL2 protein (PMID 19497411)
- Genistein inhibits the reaction [Paclitaxel results in increased phosphorylation of BCL2 protein] (PMID 15907805)
- Genistein inhibits the reaction [tert-Butylhydroperoxide results in decreased expression of BCL2 protein] (PMID 15288519)
- Genistein promotes the reaction [Arsenic Trioxide results in decreased expression of BCL2 protein] (PMID 20219070)
- [Genistein co-treated with Arsenic Trioxide] results in decreased expression of BCL2L1 protein (PMID 21078540)
- Genistein promotes the reaction [Arsenic Trioxide results in decreased expression of BCL2L1 protein] (PMID 18546268)
- Genistein inhibits the reaction [Oxygen deficiency results in increased expression of BCL3 mRNA] (PMID 23452621)
- [Genistein co-treated with ESR1 protein] results in increased expression of BGLAP mRNA (PMID 19347870)
- [Genistein co-treated with ESR2 protein] results in increased expression of BGLAP mRNA (PMID 19347870)
- [Genistein co-treated with TNFSF10 protein] results in increased cleavage of BID protein (PMID 19497411)
- Genistein promotes the reaction [Arsenic Trioxide results in increased cleavage of and results in increased activity of BID protein] (PMID 18546268)
- Genistein promotes the reaction [BID protein binds to ESR1 protein] (PMID 27156127)
- Genistein results in increased cleavage of and results in increased activity of BID protein (PMID 18546268)
- Genistein inhibits the reaction [Oxygen deficiency results in increased expression of BIRC2 protein] (PMID 23452621)
- Genistein inhibits the reaction [Oxygen deficiency results in increased expression of BIRC5 protein] (PMID 23452621)
- [daidzein co-treated with daidzin co-treated with genistin co-treated with Genistein co-treated with glycitin co-treated with glycitein] affects the expression of BPGM mRNA (PMID 27424125)
- Genistein inhibits the reaction [sodium arsenite inhibits the reaction [Estradiol results in increased expression of BRCA1 protein]] (PMID 30664189)
- [indole-3-carbinol co-treated with Genistein] results in increased expression of BRCA1 protein (PMID 16434996)
- [indole-3-carbinol co-treated with Genistein] results in increased expression of BRCA2 protein (PMID 16434996)
- [Genistein co-treated with ESR1] results in increased expression of BSP mRNA (PMID 19347870)
- [Genistein co-treated with ESR2] results in increased expression of BSP mRNA (PMID 19347870)
- ESR2 promotes the reaction [Genistein results in increased expression of BTBD8 protein] (PMID 20884965)
- Dexamethasone inhibits the reaction [Genistein results in increased expression of CA12 mRNA] (PMID 25136773)
- ESR1 mutant form inhibits the reaction [Genistein results in increased expression of CA12 mRNA] (PMID 25136773)
- Fulvestrant inhibits the reaction [Genistein results in increased expression of CA12 mRNA] (PMID 25136773)
- Fulvestrant promotes the reaction [Dexamethasone inhibits the reaction [Genistein results in increased expression of CA12 mRNA]] (PMID 25136773)
- Mifepristone inhibits the reaction [Dexamethasone inhibits the reaction [Genistein results in increased expression of CA12 mRNA]] (PMID 25136773)
- NR3C1 mutant form inhibits the reaction [Dexamethasone inhibits the reaction [Genistein results in increased expression of CA12 mRNA]] (PMID 25136773)
- [daidzein co-treated with daidzin co-treated with genistin co-treated with Genistein co-treated with glycitin co-treated with glycitein] results in increased expression of CABP5 mRNA (PMID 27424125)
- [Dexamethasone co-treated with Genistein] results in increased expression of CACNA1I mRNA (PMID 25136773)
- [daidzein co-treated with daidzin co-treated with genistin co-treated with Genistein co-treated with glycitin co-treated with glycitein] affects the expression of CACYBP mRNA (PMID 27424125)
- [Dexamethasone co-treated with Genistein] results in increased expression of CAMP mRNA (PMID 25136773)
- ESR2 promotes the reaction [Genistein results in increased expression of CANX protein] (PMID 20884965)
- Genistein inhibits the reaction [Oxygen deficiency results in increased expression of CASP1 mRNA] (PMID 23452621)
- [Genistein co-treated with trichostatin A] results in increased activity of CASP10 protein (PMID 22626855)
- Arsenic Trioxide promotes the reaction [Genistein results in increased activity of CASP3 protein] (PMID 20219070)
- [Genistein co-treated with Arsenic Trioxide] results in decreased expression of CASP3 protein (PMID 21078540)
- [Genistein co-treated with TNFSF10 protein] results in increased activity of CASP3 protein (PMID 19497411)
- [Genistein co-treated with trichostatin A] results in increased activity of CASP3 protein (PMID 22626855)
- Genistein inhibits the reaction [benzo(e)pyrene results in increased activity of CASP3 protein] (PMID 19959636)
- Genistein promotes the reaction [Arsenic Trioxide results in increased activity of CASP3 protein] (PMID 18546268, 20219070)
- Genistein promotes the reaction [trichostatin A results in increased activity of CASP3 protein] (PMID 26768552)
- Genistein results in increased activity of and results in increased cleavage of CASP3 protein (PMID 24299158)
- Genistein inhibits the reaction [benzo(e)pyrene results in increased activity of CASP7 protein] (PMID 19959636)
- [Genistein co-treated with TNFSF10 protein] results in increased activity of CASP8 protein (PMID 19497411)
- Genistein inhibits the reaction [Oxygen deficiency results in increased expression of CASP8 mRNA] (PMID 23452621)
- Genistein promotes the reaction [Arsenic Trioxide results in increased cleavage of and results in increased activity of CASP8 protein] (PMID 18546268)
- [daidzein co-treated with daidzin co-treated with genistin co-treated with Genistein co-treated with glycitin co-treated with glycitein] results in increased expression of CASP8AP2 mRNA (PMID 27424125)
- [Genistein co-treated with TNFSF10 protein] results in increased activity of CASP9 protein (PMID 19497411)
- Genistein inhibits the reaction [benzo(e)pyrene results in increased activity of CASP9 protein] (PMID 19959636)
- Genistein promotes the reaction [Arsenic Trioxide results in increased activity of CASP9 protein] (PMID 20219070)
- dorsomorphin inhibits the reaction [Genistein results in increased expression of CAT mRNA] (PMID 20673057)
- dorsomorphin inhibits the reaction [Genistein results in increased expression of CAT protein] (PMID 20673057)
- FOXO3 protein promotes the reaction [Genistein inhibits the reaction [malondialdehyde-low density lipoprotein, human results in decreased expression of CAT mRNA]] (PMID 28688900)
- FOXO3 protein promotes the reaction [Genistein inhibits the reaction [malondialdehyde-low density lipoprotein, human results in decreased expression of CAT protein]] (PMID 28688900)
- Genistein inhibits the reaction [malondialdehyde-low density lipoprotein, human results in decreased expression of CAT mRNA] (PMID 28688900)
- Genistein inhibits the reaction [malondialdehyde-low density lipoprotein, human results in decreased expression of CAT protein] (PMID 28688900)
- MIR34A mRNA inhibits the reaction [Genistein inhibits the reaction [malondialdehyde-low density lipoprotein, human results in decreased expression of CAT protein]] (PMID 28688900)
- [Genistein co-treated with NADP] binds to CBR1 protein (PMID 25526675)
- ESR2 promotes the reaction [Genistein results in increased expression of CBX5 protein] (PMID 20884965)
- ESR1 promotes the reaction [Genistein results in increased expression of CCDC25 protein] (PMID 20884965)
- Genistein inhibits the reaction [LEP protein results in increased expression of CCL2] (PMID 11342529)
- Genistein inhibits the reaction [Oxygen deficiency results in increased expression of CCL2 mRNA] (PMID 23452621)
- Genistein promotes the reaction [lipopolysaccharide, E coli O55-B5 results in increased secretion of CCL2 protein] (PMID 36416909)
- Genistein promotes the reaction [lipopolysaccharide, E coli O55-B5 results in increased secretion of CCL3 protein] (PMID 36416909)
- ESR1 protein inhibits the reaction [Genistein results in increased expression of CCN5 mRNA] (PMID 23384675)
- 2-(2-amino-3-methoxyphenyl)-4H-1-benzopyran-4-one inhibits the reaction [Genistein results in increased phosphorylation of CCNB1 protein] (PMID 19038232)
- Caffeine inhibits the reaction [Genistein results in increased expression of CCNB1 protein] (PMID 19038232)
- U 0126 inhibits the reaction [Genistein results in increased phosphorylation of CCNB1 protein] (PMID 19038232)
- [Calcitriol co-treated with Genistein] results in decreased expression of CCND1 mRNA (PMID 15955619)
- Genistein affects the reaction [ERBB2 protein affects the reaction [[sodium arsenite results in increased abundance of Arsenic] which affects the expression of CCND1 protein]] (PMID 33396024)
- Genistein affects the reaction [[sodium arsenite results in increased abundance of Arsenic] which affects the expression of CCND1 protein] (PMID 33396024)
- [Genistein co-treated with Arsenic Trioxide] results in decreased expression of CCND1 protein (PMID 21078540)
- [Genistein co-treated with Lapatinib] affects the reaction [[sodium arsenite results in increased abundance of Arsenic] which affects the expression of CCND1 protein] (PMID 33396024)
- Genistein inhibits the reaction [bisphenol A results in increased expression of CCND1] (PMID 23229410)
- Genistein inhibits the reaction [bisphenol A results in increased expression of CCND1 protein] (PMID 23933164)
- Genistein inhibits the reaction [Estradiol results in increased expression of CCND1] (PMID 23229410)
- Genistein inhibits the reaction [Estradiol results in increased expression of CCND1 protein] (PMID 23933164)
- Lycopene inhibits the reaction [Genistein results in increased expression of CCND1 protein] (PMID 17051425)
- [daidzein co-treated with daidzin co-treated with genistin co-treated with Genistein co-treated with glycitin co-treated with glycitein] results in increased expression of CD200R1 mRNA (PMID 27424125)
- [Genistein co-treated with Lapatinib] inhibits the reaction [[sodium arsenite results in increased abundance of Arsenic] which results in increased expression of CD44 protein] (PMID 33396024)
- Genistein inhibits the reaction [ERBB2 protein promotes the reaction [[sodium arsenite results in increased abundance of Arsenic] which results in increased expression of CD44 protein]] (PMID 33396024)
- ESR2 promotes the reaction [Genistein results in increased expression of CD9 protein] (PMID 20884965)
- [Genistein co-treated with Lapatinib] promotes the reaction [[sodium arsenite results in increased abundance of Arsenic] which results in decreased expression of CDH1 protein] (PMID 33396024)
- Genistein inhibits the reaction [bisphenol A results in decreased expression of CDH1 protein] (PMID 26407941)
- Genistein inhibits the reaction [ERBB2 protein promotes the reaction [[sodium arsenite results in increased abundance of Arsenic] which results in decreased expression of CDH1 protein]] (PMID 33396024)
- Genistein inhibits the reaction [Estradiol results in decreased expression of CDH1 protein] (PMID 26407941)
- Genistein inhibits the reaction [nonylphenol results in decreased expression of CDH1 protein] (PMID 26407941)
- Genistein inhibits the reaction [[sodium arsenite results in increased abundance of Arsenic] which results in decreased expression of CDH1 mRNA] (PMID 33396024)
- Genistein inhibits the reaction [[sodium arsenite results in increased abundance of Arsenic] which results in decreased expression of CDH1 protein] (PMID 33396024)
- 2-(2-amino-3-methoxyphenyl)-4H-1-benzopyran-4-one inhibits the reaction [Genistein results in increased phosphorylation of CDK1 protein] (PMID 19038232)
- Caffeine inhibits the reaction [Genistein results in increased phosphorylation of CDK1 protein] (PMID 19038232)
- Genistein results in increased phosphorylation of and results in decreased activity of CDK1 protein (PMID 11322924)
- U 0126 inhibits the reaction [Genistein results in increased phosphorylation of CDK1 protein] (PMID 19038232)
- 2-(2-amino-3-methoxyphenyl)-4H-1-benzopyran-4-one inhibits the reaction [Genistein results in increased phosphorylation of CDKN1A protein] (PMID 19038232)
- [Calcitriol co-treated with Genistein] results in increased expression of CDKN1A mRNA (PMID 15955619)
- ESR2 affects the reaction [Genistein results in increased expression of CDKN1A] (PMID 21161820)
- [Fluorouracil co-treated with Genistein] results in increased expression of CDKN1A mRNA (PMID 15896711)
- Genistein inhibits the reaction [bisphenol A results in decreased expression of CDKN1A] (PMID 23229410)
- Genistein inhibits the reaction [Estradiol results in decreased expression of CDKN1A] (PMID 23229410)
- U 0126 inhibits the reaction [Genistein results in increased phosphorylation of CDKN1A protein] (PMID 19038232)
- [daidzein co-treated with daidzin co-treated with genistin co-treated with Genistein co-treated with glycitin co-treated with glycitein] affects the expression of CFAP251 mRNA (PMID 27424125)
- Genistein inhibits the reaction [Oxygen deficiency results in increased expression of CFLAR mRNA] (PMID 23452621)
- 3-((3-trifluoromethyl)phenyl)-5-((3-carboxyphenyl)methylene)-2-thioxo-4-thiazolidinone inhibits the reaction [[[Colforsin co-treated with Genistein] results in increased activity of CFTR protein] which results in increased transport of Iodides] (PMID 18230692)
- 5-butyl-6-hydroxy-10-chlorobenzo(c)quinolizinium chloride inhibits the reaction [CFTR protein mutant form inhibits the reaction [[Colforsin co-treated with Genistein] results in increased transport of Iodides]] (PMID 18230692)
- 5-butyl-7-chloro-6-hydroxybenzo(c)quinolizinium inhibits the reaction [CFTR protein mutant form inhibits the reaction [[Colforsin co-treated with Genistein] results in increased transport of Iodides]] (PMID 18230692)
- 6-hydroxy-10-chlorobenzo(c)quinolizinium inhibits the reaction [CFTR protein mutant form inhibits the reaction [[Colforsin co-treated with Genistein] results in increased transport of Iodides]] (PMID 18230692)
- benzyloxycarbonylleucyl-leucyl-leucine aldehyde promotes the reaction [5-butyl-7-chloro-6-hydroxybenzo(c)quinolizinium inhibits the reaction [CFTR protein mutant form inhibits the reaction [[Colforsin co-treated with Genistein] results in increased transport of Iodides]]] (PMID 18230692)
- benzyloxycarbonylleucyl-leucyl-leucine aldehyde promotes the reaction [miglustat inhibits the reaction [CFTR protein mutant form inhibits the reaction [[Colforsin co-treated with Genistein] results in increased transport of Iodides]]] (PMID 18230692)
- Brefeldin A inhibits the reaction [5-butyl-7-chloro-6-hydroxybenzo(c)quinolizinium inhibits the reaction [CFTR protein mutant form inhibits the reaction [[Colforsin co-treated with Genistein] results in increased transport of Iodides]]] (PMID 18230692)
- Brefeldin A inhibits the reaction [miglustat inhibits the reaction [CFTR protein mutant form inhibits the reaction [[Colforsin co-treated with Genistein] results in increased transport of Iodides]]] (PMID 18230692)
- CFTR protein mutant form inhibits the reaction [[Colforsin co-treated with Genistein] results in increased transport of Iodides] (PMID 18230692)
- [Colforsin co-treated with Genistein] results in increased activity of CFTR protein (PMID 18230692)
- [[Colforsin co-treated with Genistein] results in increased activity of CFTR protein] which results in increased transport of Iodides (PMID 18230692)
- fenamic acid inhibits the reaction [[[Colforsin co-treated with Genistein] results in increased activity of CFTR protein] which results in increased transport of Iodides] (PMID 18230692)
- geldanamycin promotes the reaction [5-butyl-7-chloro-6-hydroxybenzo(c)quinolizinium inhibits the reaction [CFTR protein mutant form inhibits the reaction [[Colforsin co-treated with Genistein] results in increased transport of Iodides]]] (PMID 18230692)
- geldanamycin promotes the reaction [miglustat inhibits the reaction [CFTR protein mutant form inhibits the reaction [[Colforsin co-treated with Genistein] results in increased transport of Iodides]]] (PMID 18230692)
- Genistein promotes the reaction [CFTR protein affects the export of Chlorides] (PMID 12914781)
- Glyburide inhibits the reaction [[[Colforsin co-treated with Genistein] results in increased activity of CFTR protein] which results in increased transport of Iodides] (PMID 18230692)
- miglustat inhibits the reaction [CFTR protein mutant form inhibits the reaction [[Colforsin co-treated with Genistein] results in increased transport of Iodides]] (PMID 18230692)
- Thapsigargin promotes the reaction [5-butyl-7-chloro-6-hydroxybenzo(c)quinolizinium inhibits the reaction [CFTR protein mutant form inhibits the reaction [[Colforsin co-treated with Genistein] results in increased transport of Iodides]]] (PMID 18230692)
- Thapsigargin promotes the reaction [miglustat inhibits the reaction [CFTR protein mutant form inhibits the reaction [[Colforsin co-treated with Genistein] results in increased transport of Iodides]]] (PMID 18230692)
- ESR1 promotes the reaction [Genistein results in decreased expression of CHCHD1 protein] (PMID 20884965)
- 2-(2-amino-3-methoxyphenyl)-4H-1-benzopyran-4-one inhibits the reaction [Genistein results in increased phosphorylation of CHEK2 protein] (PMID 19038232)
- Caffeine inhibits the reaction [Genistein results in increased phosphorylation of CHEK2 protein] (PMID 19038232)
- U 0126 inhibits the reaction [Genistein results in increased phosphorylation of CHEK2 protein] (PMID 19038232)
- ESR1 promotes the reaction [Genistein results in decreased expression of CHMP2B protein] (PMID 20884965)
- Glucose inhibits the reaction [Genistein results in increased activity of CKB protein] (PMID 16621514)
- ESR2 promotes the reaction [Genistein results in increased expression of CLDN1 protein] (PMID 20884965)
- ESR2 promotes the reaction [Genistein results in decreased expression of CNN2 protein] (PMID 20884965)
- ESR2 promotes the reaction [Genistein results in increased expression of CNPY2 protein] (PMID 20884965)
- Fulvestrant inhibits the reaction [Genistein results in decreased expression of COMT mRNA] (PMID 18192686, 18497090)
- Genistein inhibits the reaction [COMT protein results in increased methylation of 4-hydroxyestradiol] (PMID 18192686)
- Genistein inhibits the reaction [EP300 protein binds to COMT promoter] (PMID 30684530)
- Genistein promotes the reaction [DNMT3B protein binds to COMT promoter] (PMID 30684530)
- Genistein promotes the reaction [HDAC1 protein binds to COMT promoter] (PMID 30684530)
- Genistein promotes the reaction [MBD2 protein binds to COMT promoter] (PMID 30684530)
- [Genistein results in increased methylation of COMT promoter] which results in decreased expression of COMT mRNA (PMID 30684530, 30684530)
- sulforaphane inhibits the reaction [Genistein promotes the reaction [HDAC1 protein binds to COMT promoter]] (PMID 30684530)
- sulforaphane inhibits the reaction [Genistein promotes the reaction [MBD2 protein binds to COMT promoter]] (PMID 30684530)
- sulforaphane inhibits the reaction [Genistein results in decreased expression of COMT mRNA] (PMID 30684530)
- sulforaphane inhibits the reaction [Genistein results in increased methylation of COMT promoter] (PMID 30684530)
- ESR2 promotes the reaction [Genistein results in increased expression of COMTD1 protein] (PMID 20884965)
- ESR2 promotes the reaction [Genistein results in decreased expression of COTL1 protein] (PMID 20884965)
- ESR2 promotes the reaction [Genistein results in decreased expression of COX7A2L protein] (PMID 20884965)
- [Genistein co-treated with Carnitine] results in increased expression of CPT1A protein (PMID 16362726)
- ESR2 promotes the reaction [Genistein results in increased expression of CRIP1 protein] (PMID 20884965)
- [Genistein co-treated with daidzein] results in decreased expression of CRP protein (PMID 16332659)
- Genistein inhibits the reaction [Particulate Matter results in increased secretion of CSF2 protein] (PMID 10645887)
- Genistein inhibits the reaction [Vehicle Emissions results in increased secretion of CSF2 protein] (PMID 10645887)
- ESR2 promotes the reaction [Genistein results in decreased expression of CSRP1 protein] (PMID 20884965)
- Genistein inhibits the reaction [bisphenol A results in increased expression of CTSD protein] (PMID 26407941)
- Genistein inhibits the reaction [Estradiol results in increased expression of CTSD protein] (PMID 26407941)
- Genistein inhibits the reaction [nonylphenol results in increased expression of CTSD protein] (PMID 26407941)
- Quercetin inhibits the reaction [Genistein results in increased expression of CTSD mRNA] (PMID 10376965)
- bisphenol A inhibits the reaction [Genistein results in increased expression of CXCL12 mRNA] (PMID 22549810)
- bisphenol A inhibits the reaction [Genistein results in increased expression of CXCL12 protein] (PMID 22549810)
- CXCL12 mRNA affects the susceptibility to Genistein (PMID 22549810)
- Fulvestrant inhibits the reaction [Genistein results in increased expression of CXCL12 mRNA] (PMID 22549810)
- Fulvestrant inhibits the reaction [Genistein results in increased expression of CXCL12 protein] (PMID 22549810)
- Genistein inhibits the reaction [8-Bromo Cyclic Adenosine Monophosphate results in increased expression of CXCL8 mRNA] (PMID 21056929)
- Genistein inhibits the reaction [Asbestos, Crocidolite results in increased secretion of CXCL8 protein] (PMID 8969274)
- Genistein inhibits the reaction [CXCL8 protein results in increased phosphorylation of SYK protein] (PMID 22387535)
- Genistein inhibits the reaction [IL1B protein results in increased secretion of CXCL8 protein] (PMID 18377686)
- Genistein inhibits the reaction [[Lipopolysaccharides co-treated with IFNG protein] results in increased expression of CXCL8 mRNA] (PMID 15779068)
- Genistein inhibits the reaction [[Lipopolysaccharides co-treated with IFNG protein] results in increased expression of CXCL8 protein] (PMID 15779068)
- Genistein inhibits the reaction [Oxygen deficiency results in increased expression of CXCL8 mRNA] (PMID 23452621)
- Genistein promotes the reaction [lipopolysaccharide, E coli O55-B5 results in increased secretion of CXCL8 protein] (PMID 36416909)
- CXCR4 protein results in decreased susceptibility to Genistein (PMID 22549810)
- ESR2 promotes the reaction [Genistein results in decreased expression of CYB5A protein] (PMID 20884965)
- [daidzein co-treated with daidzin co-treated with genistin co-treated with Genistein co-treated with glycitin co-treated with glycitein] results in increased expression of CYBRD1 mRNA (PMID 27424125)
- Fulvestrant inhibits the reaction [Genistein affects the localization of CYCS protein] (PMID 16924424)
- [Genistein co-treated with biochanin A co-treated with daidzein] results in decreased activity of CYP19A1 protein (PMID 16965912)
- [Genistein co-treated with biochanin A co-treated with daidzein] results in decreased expression of CYP19A1 mRNA (PMID 16965912)
- Genistein inhibits the reaction [Fadrozole results in increased activity of CYP19A1 protein] (PMID 21854827)
- Fulvestrant inhibits the reaction [Genistein results in decreased expression of CYP1A1 mRNA] (PMID 28985473)
- [Genistein co-treated with triclocarban] results in increased expression of CYP1A1 mRNA (PMID 23524099)
- Genistein inhibits the reaction [Tetrachlorodibenzodioxin results in increased expression of CYP1A1 mRNA] (PMID 10696073, 18451504, 20057149)
- CYP1A2 protein results in increased chemical synthesis of Genistein (PMID 12814970)
- CYP1A2 protein results in increased metabolism of Genistein (PMID 12814970)
- CYP1B1 protein affects the chemical synthesis of Genistein (PMID 15479032)
- Genistein binds to and results in decreased activity of CYP1B1 protein (PMID 21053930)
- triclocarban promotes the reaction [Genistein results in increased expression of CYP1B1 mRNA] (PMID 23524099)
- Genistein inhibits the reaction [Calcitriol results in increased activity of CYP24A1 protein] (PMID 15955619)
- Genistein inhibits the reaction [CYP24A1 protein results in increased degradation of Calcitriol] (PMID 15955619)
- Genistein promotes the reaction [Calcitriol results in increased expression of CYP24A1 mRNA] (PMID 15955619)
- Genistein inhibits the reaction [CYP2C9 protein results in increased hydroxylation of Flurbiprofen] (PMID 21053930)
- Genistein inhibits the reaction [Calcitriol results in increased activity of CYP3A4 protein] (PMID 19766177)
- dorsomorphin inhibits the reaction [Genistein results in increased expression of CYP4F2 mRNA] (PMID 21205922)
- STO 609 inhibits the reaction [Genistein results in increased expression of CYP4F2 mRNA] (PMID 21205922)
- ESR2 promotes the reaction [Genistein results in decreased expression of DDRGK1 protein] (PMID 20884965)
- [daidzein co-treated with daidzin co-treated with genistin co-treated with Genistein co-treated with glycitin co-treated with glycitein] results in increased expression of DENND2D mRNA (PMID 27424125)
- [Dexamethasone co-treated with Genistein] results in increased expression of DHRS3 mRNA (PMID 25136773)
- [Genistein results in decreased activity of DIO1 protein] which affects the metabolism of Triiodothyronine, Reverse (PMID 25962824)
- ESR2 promotes the reaction [Genistein results in decreased expression of DMD protein] (PMID 20884965)
- sulforaphane inhibits the reaction [Genistein results in increased expression of DNMT1 mRNA] (PMID 30684530)
- ESR2 promotes the reaction [Genistein results in decreased expression of DNPEP protein] (PMID 20884965)
- [Genistein co-treated with daidzein co-treated with glycitein] results in decreased expression of DOCK3 mRNA (PMID 16963248)
- [daidzein co-treated with daidzin co-treated with genistin co-treated with Genistein co-treated with glycitin co-treated with glycitein] results in decreased expression of DPP9 mRNA (PMID 27424125)
- Genistein inhibits the reaction [Oxygen deficiency results in increased expression of EDARADD mRNA] (PMID 23452621)
- Genistein inhibits the reaction [cobaltous chloride results in increased expression of EDN1 mRNA] (PMID 10939628)
- Genistein inhibits the reaction [Oxygen deficiency results in increased expression of EDN1 mRNA] (PMID 10939628)
